Activation, Glutamate-gated chloride channels leads to Overactivation, NMDARs
Key event relationship 3084, AOP-Wiki
Upstream event: Activation, Glutamate-gated chloride channels
Downstream event: Overactivation, NMDARs

Part of:
- Neuron defect induced early behavioral change (AOP 471)